Pathway figure: Mupirocin biosynthetic pathway and products of gene KOs
Paper: Synthetic biology routes to new and extinct natural products. Thomas J. Simpson, et al. RSC Chem Biol. 2025 Mar 21;6(5). PMC11956838, S1
Text mining of the figure suggests these Homo sapiens genes: PACC1, PSMG3, MUPP, C2, F2, PABPN1, NR4A3, UBE3B
